1-phosphatidylinositol-3-phosphate 5-kinase FAB1 (FAB1, YFR019W, UniProt P34756); also called Phosphatidylinositol-3-phosphate 5-kinase, Type III PIP kinase, PIPkin-III

Organism: Saccharomyces cerevisiae S288C
EC: 2.7.1.150
Location: Vacuole membrane; Peripheral membrane protein. Endosome membrane; Peripheral membrane protein.
General function: Involved in ATP binding
Specific function: The PI(3,5)P2 regulatory complex regulates both the synthesis and turnover of phosphatidylinositol-3,5-bisphosphate (PtdIns(3,5)P2). Catalyzes the phosphorylation of phosphatidylinositol-3-phosphate on the fifth hydroxyl of the myo- inositol ring, to form phosphatidylinositol-3,5-bisphosphate. Required for endocytic-vacuolar pathway and nuclear migration. The product of the reaction it catalyzes functions as an important regulator of vacuole homeostasis perhaps by controlling membrane flux to and/or from the vacuole. Hyperosmotic shock-induced increase in the levels of PtdIns(3,5)P2 requires the presence of VAC7, VAC14, and/or FIG4

Reactions:
Adenosine triphosphate + 1-phosphatidyl-1D-myo-inositol 3-phosphate + hydron <=> ADP + 1-phosphatidyl-1D-myo-inositol 3,5-bisphosphate [vacuole]
Adenosine triphosphate + 1-phosphatidyl-1D-myo-inositol 3-phosphate => ADP + 1-phosphatidyl-1D-myo-inositol 3,5-bisphosphate [cytoplasm, cell envelope] (PMID 19321003)
1-phosphatidyl-1D-myo-inositol 4-phosphate + Adenosine triphosphate => 1-phosphatidyl-1D-myo-inositol 4,5-biphosphate + ADP

Pathways:
Inositol Metabolism (PW002498); Inositol phosphate metabolism (PW002495); Inositol phosphate metabolism (ec00562)

Metabolites:
Adenosine triphosphate; hydron; ADP; 1-phosphatidyl-1D-myo-inositol 4-phosphate; 1-phosphatidyl-1D-myo-inositol 4,5-biphosphate

Gene Ontology:
Function: ATP binding; ion binding; cation binding; metal ion binding; transition metal ion binding; catalytic activity; kinase activity; transferase activity; zinc ion binding; protein binding; transferase activity, transferring phosphorus-containing groups; binding; nucleoside binding; purine nucleoside binding; lipid kinase activity; adenyl nucleotide binding; phosphatidylinositol phosphate kinase activity; adenyl ribonucleotide binding
Process: cellular protein metabolic process; metabolic process; macromolecule metabolic process; organophosphate metabolic process; phospholipid metabolic process; protein metabolic process; glycerophospholipid metabolic process; phosphoinositide metabolic process; phosphatidylinositol metabolic process

References:
PMID 7663021, PMID 7670463, PMID 9811604, PMID 11889142, PMID 11950935, PMID 14562095, PMID 14562106, PMID 15665377, PMID 16492811, PMID 17563356, PMID 19037259, PMID 18653468, PMID 18407956